Peri-islet Schwann cells
Organism: Homo sapiens
Source: PanglaoDB, cell type

Members (16):
EGFL8, FIGN, GFRA1, GFRA2, GFRA3, GULP1, INSC, LRRTM1, MPZ, NGFR, OLFML2A, PNLIPRP1, SEMA3B, SLITRK2, SLITRK6, VGLL3